A compound

## Properties
* Formula: C54H69MgN4O5R

Name of this compound: Chlorophyll
KEGG compound C01793

## Cross-references
* CAS: 1406-65-1
* PubChem: 4920
* ChEBI: 28966
* NIKKAJI: J209.150J
